Pathway: glycolysis
Organism: Listeria monocytogenes serovar 1/2a (strain ATCC BAA-679 / EGD-e)

Class: Carbohydrate degradation

Sub-pathway: D-glyceraldehyde 3-phosphate and glycerone phosphate from D-glucose
Step 2 of 4: Glucose-6-phosphate isomerase, gene pgi (lmo2367), UniProt Q8Y4R7, EC 5.3.1.9
  alpha-D-glucose 6-phosphate = beta-D-fructose 6-phosphate [RHEA:11816]
  Location: Cytoplasm
  Function: Catalyzes the reversible isomerization of glucose-6-phosphate to fructose-6-phosphate.
  Evidence for the pathway: by sequence model
Step 3 of 4: ATP-dependent 6-phosphofructokinase, gene pfkA (lmo1571), UniProt Q8Y6W0, EC 2.7.1.11
  beta-D-fructose 6-phosphate + ATP = beta-D-fructose 1,6-bisphosphate + ADP + H(+) [RHEA:16109]
  Cofactors: Mg(2+)
  Regulation: Allosterically activated by ADP and other diphosphonucleosides, and allosterically inhibited by phosphoenolpyruvate.
  Location: Cytoplasm
  Function: Catalyzes the phosphorylation of D-fructose 6-phosphate to fructose 1,6-bisphosphate by ATP, the first committing step of glycolysis.
  Evidence for the pathway: by sequence model

Sub-pathway: D-glyceraldehyde 3-phosphate from glycerone phosphate
Step 1 of 1: Triosephosphate isomerase 1, gene tpiA1 (lmo2457), UniProt Q8Y4I3, EC 5.3.1.1
  D-glyceraldehyde 3-phosphate = dihydroxyacetone phosphate [RHEA:18585]
  Location: Cytoplasm
  Evidence for the pathway: by sequence model
Step 1 of 1: Probable triosephosphate isomerase 2, gene tpiA2 (lmo0346), UniProt Q8YA20, EC 5.3.1.1
  D-glyceraldehyde 3-phosphate = dihydroxyacetone phosphate [RHEA:18585]
  Location: Cytoplasm
  Evidence for the pathway: by similarity

Sub-pathway: pyruvate from D-glyceraldehyde 3-phosphate
Step 2 of 5: Phosphoglycerate kinase, gene pgk (lmo2458), UniProt Q8Y4I2, EC 2.7.2.3
  (2R)-3-phosphoglycerate + ATP = (2R)-3-phospho-glyceroyl phosphate + ADP [RHEA:14801]
  Location: Cytoplasm
  Evidence for the pathway: by sequence model
Step 3 of 5: 2,3-bisphosphoglycerate-dependent phosphoglycerate mutase, gene gpmA (lmo2205), UniProt Q8Y571, EC 5.4.2.11
  (2R)-2-phosphoglycerate = (2R)-3-phosphoglycerate [RHEA:15901]
  Function: Catalyzes the interconversion of 2-phosphoglycerate and 3-phosphoglycerate.
  Evidence for the pathway: by sequence model
Step 3 of 5: 2,3-bisphosphoglycerate-independent phosphoglycerate mutase, gene gpmI (lmo2456), UniProt Q8Y4I4, EC 5.4.2.12
  (2R)-2-phosphoglycerate = (2R)-3-phosphoglycerate [RHEA:15901]
  Cofactors: Mn(2+)
  Evidence for the pathway: by sequence model
Step 4 of 5: Enolase, gene eno (lmo2455), UniProt P64074, EC 4.2.1.11
  (2R)-2-phosphoglycerate = phosphoenolpyruvate + H2O [RHEA:10164]
  Cofactors: Mg(2+)
  Location: Cytoplasm. Secreted. Cell surface
  Function: Catalyzes the reversible conversion of 2-phosphoglycerate (2-PG) into phosphoenolpyruvate (PEP). It is essential for the degradation of carbohydrates via glycolysis.
  Function: 'Moonlights' as a plasminogen receptor. Binds plasminogen when expressed on the bacterial cell surface, potentially allowing the bacterium to acquire surface-associated proteolytic activity, which in turn contributes to tissue invasion and virulence.
  Evidence for the pathway: by sequence model
